# DDX58
Type: protein
Organism: Homo sapiens
Identifier: O95786
Protein name: Antiviral innate immune response receptor RIG-I

Curated causal relations that act on it:
G3BP1 (Ras GTPase-activating protein-binding protein 1) up-regulates the quantity of DDX58 (indirect).
  Evidence (PMID 31827077; Homo sapiens): We further identified that G3BP1 is able to interact with RIG-I and boost its expression. RIG-I expression could be stabilized by G3BP1 via antagonizing RNF125-mediated RIG-I degradation. Secondly, we demonstrated that G3BP1 potentiates the self-association and auto-ubiquitination of RNF125. Hence, it is more likely that G3BP1 first promotes RNF125 degradation by enhancing self-association and auto-ubiquitination of RNF125, and then RIG-I degradation mediated by RNF125 is alleviated

Viral_dsRNA (stimulus) up-regulates DDX58.
  Evidence (PMID 19052324; Homo sapiens): Initially, RIG-I and MDA5 sense dsRNA in the cytoplasm, produced as a by-product of RNA virus replication.Once one or both of these sensors are activated, they interact with a mitochondrial membrane protein called MAVS (mitochondrial antiviral) (also called IPS1, Cardif, and VISA). They signal to the mitochondrial membrane protein MAVS, which in turn activates the kinases TBK1 and IKKɛ.

PPP1CA (Serine/threonine-protein phosphatase PP1-alpha catalytic subunit) up-regulates the activity of DDX58 by dephosphorylation at Ser8 (MTTEQRRsLQAFQDY).
  Evidence (PMID 23499489; Homo sapiens, HEK-293 cell): We identified PP1alpha and PP1gamma as primary phosphatases responsible for MDA5 and RIG-I dephosphorylation, leading to their activation. endogenous RIG-I and MDA5 that interacted with PP1 exhibited markedly decreased phosphorylation levels at S8 and S88, respectively

PPP1CC (Serine/threonine-protein phosphatase PP1-gamma catalytic subunit) up-regulates the activity of DDX58 by dephosphorylation at Ser8 (MTTEQRRsLQAFQDY).
  Evidence (PMID 23499489; Homo sapiens, HEK-293 cell): We identified PP1alpha and PP1gamma as primary phosphatases responsible for MDA5 and RIG-I dephosphorylation, leading to their activation. endogenous RIG-I and MDA5 that interacted with PP1 exhibited markedly decreased phosphorylation levels at S8 and S88, respectively

TRIM25 (E3 ubiquitin/ISG15 ligase TRIM25) up-regulates the activity of DDX58 by polyubiquitination.
  Evidence (PMID 17392790; Homo sapiens, HEK-293 cell; lys63): The carboxy-terminal SPRY domain of TRIM25 interacts with the N-terminal CARDs of RIG-I; this interaction effectively delivers the Lys 63-linked ubiquitin moiety to the N-terminal CARDs of RIG-I, resulting in a marked increase in RIG-I downstream signalling activity. Thus, we demonstrate that TRIM25 E3 ubiquitin ligase induces the Lys 63-linked ubiquitination of RIG-I, which is crucial for the cytosolic RIG-I signalling pathway to elicit host antiviral innate immunity.

RNF135 (E3 ubiquitin-protein ligase RNF135) up-regulates the activity of DDX58 by ubiquitination at Lys907 (GVQTLYSkWKDFHFE), Lys909 (QTLYSKWkDFHFEKI).
  Evidence (PMID 19017631; Homo sapiens, HEK-293 cell): Our data suggest that Riplet/RNF135 is a novel factor of the RIG-I pathway that is involved in the evoking of human innate immunity against RNA virus infection, and activates RIG-I through ubiquitination of its C-terminal region.

TRIM25 (E3 ubiquitin/ISG15 ligase TRIM25) up-regulates the activity of DDX58 by ubiquitination at Lys172 (ENWPKTLkLALEKER).
  Evidence (PMID 24493797; Homo sapiens): Lys63 linked polyubiquitination of RIG-I at Lys 172 catalyzed by TRIM25 is an important step for RIG-I activation.

TRIM58 (E3 ubiquitin-protein ligase TRIM58) up-regulates the activity of DDX58 by ubiquitination at Lys172 (ENWPKTLkLALEKER).
  Evidence (PMID 23499489): Specifically, the ubiquitin E3 ligase TRIM25 ubiquitinates K172 in the CARD2 of RIG-I, which is essential for the efficient interaction of RIG-I with MAVS and thereby for antiviral signal transduction

6 (ORF6 protein, Severe acute respiratory syndrome coronavirus 2) down-regulates the activity of DDX58 (indirect).
  Evidence (PMID 32529952; Homo sapiens): Orf6 of both SARS-CoV and SARS-CoV-2 were able to inhibit type I (IFNα2 and IFNβ) and type III (IFNλ1 and IFNλ2/3) interferons secretion into cell culture supernatant upon Sendai virus infection (Figure 2(I–L)).Interferon beta luciferase assay showed that orf6 of both viruses were able to effectively inhibit RIG-I induced interferon production (Figure 2(B)). These altogether supported the notion that SARS-CoV-2 is a potent interferon antagonist.

6 (ORF6 protein, Severe acute respiratory syndrome-related coronavirus) down-regulates the activity of DDX58 (indirect).
  Evidence (PMID 32529952; Homo sapiens): Orf6 of both SARS-CoV and SARS-CoV-2 were able to inhibit type I (IFNα2 and IFNβ) and type III (IFNλ1 and IFNλ2/3) interferons secretion into cell culture supernatant upon Sendai virus infection (Figure 2(I–L)).Interferon beta luciferase assay showed that orf6 of both viruses were able to effectively inhibit RIG-I induced interferon production (Figure 2(B)). These altogether supported the notion that SARS-CoV-2 is a potent interferon antagonist.

G3BP1 (Ras GTPase-activating protein-binding protein 1) down-regulates the activity of DDX58 by binding.
  Evidence (PMID 30804210; Homo sapiens, HEK-293T cell): G3BP1 binds RIG-I and that this interaction involves the C-terminal RGG domain of G3BP1, G3BP1 significantly enhances RIG-I-induced ifn-b mRNA synthesis.

LUBAC (complex: RNF31, RBCK1) down-regulates the activity of DDX58 by binding.
  Evidence (PMID 21292167; Homo sapiens, HEK-293 cell): HOIL-1L/HOIP LUBAC induces TRIM25 ubiquitination and degradation Upon detection of viral RNA, retinoic acid-inducible gene I (RIG-I) undergoes TRIM25-mediated K63-linked ubiquitination, leading to type I interferon (IFN) production. In this study, we demonstrate that the linear ubiquitin assembly complex (LUBAC), comprised of two RING-IBR-RING (RBR)-containing E3 ligases, HOIL-1L and HOIP, independently targets TRIM25 and RIG-I to effectively suppress virus-induced IFN production. RBR E3 ligase domains of HOIL-1L and HOIP bind and induce proteasomal degradation of TRIM25, whereas the NZF domain of HOIL-1L competes with TRIM25 for RIG-I binding. Consequently, both actions by the HOIL-1L/HOIP LUBAC potently inhibit RIG-I ubiquitination and antiviral activity, but in a mechanistically separate manner.

CSNK2A1 (Casein kinase II subunit alpha) down-regulates DDX58 by phosphorylation at Thr770 (DSILRLQtWDEAVFR), Ser855 (PKPKQFSsFEKRAKI), Ser854 (HPKPKQFsSFEKRAK).
  Evidence (PMID 21068236; Homo sapiens): Threonine at amino acid (aa) 770 and serine at aa 854 to 855 of rig-i are phosphorylated by casein kinase ii (ck2) in the resting state of the cell and dephosphorylated when cells are infected by rna virus. Mutation at aa position 770 or 854 to 855 of rig-i renders it constitutively active
  Evidence (PMID 21068236; Homo sapiens): Phosphorylation of rig-i by casein kinase ii inhibits its antiviral response. Threonine at amino acid (aa) 770 and serine at aa 854 to 855 of rig-i are phosphorylated by casein kinase ii (ck2)

CSNK2A2 (Casein kinase II subunit alpha') down-regulates the activity of DDX58 by phosphorylation at Thr770 (DSILRLQtWDEAVFR).
  Evidence (PMID 21068236; Homo sapiens, HEK-293 cell): Phosphorylation of RIG-I by casein kinase II inhibits its antiviral response.Threonine at amino acid (aa) 770 and serine at aa 854 to 855 of RIG-I are phosphorylated by casein kinase II (CK2) in the resting state of the cell and dephosphorylated when cells are infected by RNA virus.

DAPK1 (Death-associated protein kinase 1) down-regulates the activity of DDX58 by phosphorylation at Ser8 (MTTEQRRsLQAFQDY), Thr667 (ILTGRGKtNQNTGMT).
  Evidence (PMID 30985869; Homo sapiens): DAPK1 also phosphorylates the N-terminal serine at position 8 (S8) of RIG-I, which is also reported to undergo phosphorylation by PKC-α/β to suppress TRIM25-mediated RIG-I ubiquitination, thereby negatively regulating RIG-I activity (84).
  Evidence (PMID 28132841; Homo sapiens, HEK-293T cell): DAPK1 phosphorylates RIG-I in vitro at previously reported as well as other sites that limit 5'ppp-dsRNA sensing and virtually abrogate RIG-I activation.

RNF125 (E3 ubiquitin-protein ligase RNF125) destabilizes DDX58 by polyubiquitination.
  Evidence (PMID 17460044; Homo sapiens, HEK-293FT cell): Here, we found that RIG-I undergoes proteasomal degradation after conjugation to ubiquitin by RNF125. Further, RNF125 conjugates ubiquitin to MDA5, a family protein of RIG-I as well as IPS-1, which is also a downstream protein of RIG-I signaling that results in suppressing the functions of these proteins. Because RNF125 is enhanced by IFN, these functions constitute a negative regulatory loop circuit for IFN production.

VCP (Transitional endoplasmic reticulum ATPase) destabilizes DDX58 by ubiquitination at Lys181 (ALEKERNkFSELWIV).
  Evidence (PMID 26471729; Homo sapiens): Here, we report a new role for p97 with Npl4-Ufd1 as its cofactor in reducing antiviral innate immune responses by facilitating proteasomal degradation of RIG-I. The p97 complex is able to directly bind both non-ubiquitinated RIG-I and the E3 ligase RNF125, promoting K48-linked ubiquitination of RIG-I at residue K181.